Enzyme: pseudopaline dehydrogenase
EC 1.5.1.58
Also called: pseudopaline synthase; cntM (gene name) (ambiguous)

Reactions in KEGG:
  Pseudopaline + NAD+ + H2O <=> N-[(3S)-3-Amino-3-carboxypropyl]-L-histidine + 2-Oxoglutarate + NADH + H+ (R13704)

Orthologs:
  staphylopine/pseudopaline/yersinopine dehydrogenase (cntM, K23122)
